Organism: Saccharomyces cerevisiae S288C
Source: YMDB

Reactions of these enzymes among the pathway's metabolites:
1. Palmityl-CoA + L-Serine => 3-Dehydrosphinganine + Carbon dioxide; enzyme: Serine palmitoyltransferase 1 (LCB1)
2. Palmityl-CoA + L-Serine => 3-Dehydrosphinganine + Carbon dioxide + Coenzyme A; enzyme: Serine palmitoyltransferase 1 (LCB1)
3. Eicosanoyl-CoA + Phytosphingosine => hydron + Coenzyme A + N-icosanoylphytosphingosine; enzyme: Ceramide synthase subunit LIP1 (LIP1)

Proteins:
Serine palmitoyltransferase 1 (LCB1, YMR296C, P25045); Ceramide synthase subunit LIP1 (LIP1, SCY_4480, A6ZN14)

Metabolites:
Coenzyme A; Palmitic acid; Adenosine monophosphate; Adenosine triphosphate; L-Serine; 3-Dehydrosphinganine; Pyrophosphate; Phytosphingosine; Palmityl-CoA; Sphinganine; NADPH; NADP; trans-octadec-2-enoyl-CoA; 3-oxooctadecanoyl-CoA; palmitoyl-CoA; malonyl-CoA; stearoyl-CoA; stearic acid; 3-oxoicosanoyl-CoA; cerotic acid; hydron; water; oxygen; Carbon dioxide; (2S,3S,4R)-2-aminoicosane-1,3,4-triol; 4-Hydroxysphinganine; Eicosanoyl-CoA; (3R)-3-hydroxy-stearoyl-CoA; (3R)-3-hydroxy-arachidoyl-CoA; (2E)-eicosenoyl-CoA; N-icosanoylphytosphingosine

Pathway: Biosynthesis of unsaturated fatty acids (icosanoyl) (PW002434)